Candidate Homo sapiens genes, from OCR of the figure and alias matching: AR, CHKA

Caption: Classical and non-classical functions of CHKA. The classical model involves ubiquitination and activation of AR-dependent transcription that results in upregulation of CHKA, a rate-limiting enzyme in the Kennedy pathway (production of phosphatidylcholine, required for plasma membrane biogenesis). In addition to its role in the Kennedy pathway, CHKA can also interact with the AR in the cytoplasm and promote its stability (non-classical model). This could lead to AR overexpression and increased AR signaling, which in turn may allow more CHKA production. AR, androgen receptor; CHKA, choline kinase α; U, ubiquitin.
Paper: Kinase joins the chaperone club: Androgen-regulated kinome reveals choline kinase alpha as a potential drug target in prostate cancer. Mohammad Asim, et al. Mol Cell Oncol. 2016 May;3(3):e1140262. PMC4909410, F1
Pathway figure: Classical and non-classical functions of CHKA
